Reaction: diphosphate + H(+) + dTMP = dTTP + H2O
Mass and charge balanced.

The same reaction in each source database:
- BiGG: H+ + Diphosphate + DTMP C10H13N2O8P = H2O H2O + DTTP C10H13N2O14P3
- BiGG: DTMP C10H13N2O8P + H+ + Diphosphate = DTTP C10H13N2O14P3 + H2O H2O
- KEGG: dTTP + H2O <=> dTMP + Diphosphate
- MetaCyc: dTTP + H2O => dTMP + diphosphate + H+
- Rhea: dTTP + H2O = dTMP + diphosphate + H(+)
- SABIO-RK: H2O + dTTP = dTMP + Diphosphate
- ModelSEED: H2O + TTP = PPi + 2 H+ + dTMP
- VMH: Water + dTTP => h + Diphosphate + dTMP

Names: DTTP diphosphatase, mitochondrial; DTTP diphosphatase, nuclear; Nucleoside triphosphate pyrophosphorylase (dttp); dTTP diphosphohydrolase; RXN0-5107.c; dttp pyrophosphorylase; dUTP diphosphatase; 8-oxo-dGTP diphosphatase; ATP diphosphatase; nucleotide diphosphatase
EC numbers: 3.6.1; 3.6.1.-; 3.6.1.19 (Transferred entry: 3.6.1.9); 3.6.1.23 (dUTP diphosphatase); 3.6.1.55 (8-oxo-dGTP diphosphatase); 3.6.1.8 (ATP diphosphatase); 3.6.1.9 (nucleotide diphosphatase)
Source identifiers: BiGG DTTPDPm, BiGG DTTPDPn, BiGG NTPP7, KEGG R11323, MetaCyc RXN0-5107, Rhea 28534, SABIO-RK 10421, ModelSEED rxn09014, VMH NTPP7
MetaNetX MNXR97809
